MNXR186990: gentamicin export

Reaction: a gentamycin (MNXM730662) [side 1] = a gentamycin (MNXM730662) [side 2]
Mass and charge balanced. Transport between compartments.
Compounds:
- a gentamycin (MNXM730662; chebi:90218), C17H28N2O6*6, charge 2, SMILES [*]C[C@H]1O[C@H](O[C@H]2[C@H](O)[C@@H](O[C@H]3OC[C@@H]([*])[C@H]([*])[C@H]3O)[C@H]([NH3+])C[C@@H]2[NH3+])[C@H]([*])[C@@H]([*])[C@@H]1[*]

The same reaction in each source database:
- ModelSEED rxn46649 (gentamicin export): Gentamycins [inside] = Gentamycins [outside]
